# PdxQ regulon

Organism: Desulfovibrio vulgaris str. Miyazaki F
Source: RegPrecise 3
Regulator type: Transcription factor
Size: 1 genes in 1 operons
Method: comparative genomics reconstruction; positions are relative to the first gene's start codon

Regulated operons:
- pdxO. Site: CTGTCC-(19)-TTGCAC-(9)-GGACAG at -81 (score 9.4). Genes: pdxO (DvMF_3004): Pyridoxamine 5'-phosphate oxidase-related, FMN-binding.

Biological process: Pyridoxine/pyridoxal homeostasis
Effector: Pyridoxal-5-phosphate
Regulator family: GntR/MocR
Regulator locus tag: DvMF_3005
Regulog: PdxQ - Desulfovibrionales
